Molecular Mechanistic Pathways Targeted by Natural Antioxidants in the Prevention and Treatment of Chronic Kidney Disease
Molecular Mechanistic Pathways Targeted by Natural Antioxidants in the Prevention and Treatment of Chronic Kidney Disease. Mohamed Mohany, et al. Antioxidants (Basel). 2022 Jan;11(1):15. PMC8772744, F1

Medicinal plants and bioactive compounds that exert a protective effect through modulation of the nuclear factor kappa B(NF-κB) pathway. Activation of either the tumor necrosis factor receptor 1 (TNFR-1) by tumor necrosis factor (TNF) or Toll-like receptor 4 (TLR-4) by pathogen-associated molecular patterns (PAMPS) leads to the recruitment of IkappaB kinase α (IKKα) and IkappaB kinase β (IKKβ). These enzymes free NF-κB from its sequestration in the cytosol. The tumor necrosis factor receptor type 1-associated death domain (TRADD) scaffold recruits Fas-associated death domain (FADD) that activates caspase 8, leading to the truncation of BH3-interacting domain (BID) to form tBID. Truncated BID (tBID) activates BCL2-associated X protein (BAX) and BCL2-antagonist/killer 1 (BAK) mitochondrial translocation and release of cytochrome c that activates effector caspases. Genistein exerts a protective effect through the inhibition of activation of TNFR-1. Berberine inhibits the recruitment of the NF-κB essential modulator (NEMO) complex to TNFR-1 and reduces the activation of NF-κB. Proanthocyanins inhibit mitogen-activated protein kinases (MAPKs)-mediated activation of NF-κB. Phylanthus niruri, Vinga angularis, caffeic acid, bee venom, ursolic acid, naringenin, apigenin, genistein, rutin, and betulinic acid reduce the activation and nuclear translocation of NF-κB. As a consequence, the transcription and release of inflammatory cytokines and chemokines such as tumor necrosis factor-α (TNF-α), interleukin-6 (IL-6), interleukin-1β(IL-1β), and monocyte chemoattractant protein-1 (MCP-1) are reduced.

Text mining of the figure suggests these Homo sapiens genes: MYD88, IRAK1, IRAK4, BID, BAX, FADD, TRADD, TRAF2, RIPK1, C2
